A KEGG ortholog group

Reactions catalysed
- UWM6 <=> Rabelomycin (R09341)
- 2,3-Dehydro-UWM6 <=> Dehydrorabelomycin (R09343)

Pathways
- Biosynthesis of type II polyketide products (map01057)
- Biosynthesis of secondary metabolites (map01110)

Name of this ortholog: bifunctional hydroxylase/dehydrase
KEGG ortholog K15928
Symbol: jadH

References
- Chen Y et al. Characterization of JadH as an FAD- and NAD(P)H-dependent bifunctional hydroxylase/dehydrase in jadomycin biosynthesis. Chembiochem 11:1055-60 (2010) doi:10.1002/cbic.201000178
- Chen YH et al. Functional analyses of oxygenases in jadomycin biosynthesis and identification of JadH as a bifunctional oxygenase/dehydrase. J Biol Chem 280:22508-14 (2005) doi:10.1074/jbc.M414229200
